alpha-pyrrolidinononanophenone
Homo sapiens, Comparative Toxicogenomics Database, MeSH C000621989

Alpha-pyrrolidinononanophenone analog results in increased expression of protein:
- BACH1, GPX4, H2AX, NFE2L2 (PMID 38040126)

Alpha-pyrrolidinononanophenone analog results in increased expression of mRNA:
- GCLC, GCLM, HMOX1, NQO1 (PMID 38040126)

Alpha-pyrrolidinononanophenone results in increased expression of protein:
- BAX, BECN1 (PMID 28578026)

Alpha-pyrrolidinononanophenone results in decreased expression of protein:
- BCL2, SQSTM1 (PMID 28578026)

Alpha-pyrrolidinononanophenone results in increased activity of protein:
- CASP3, CASP9 (PMID 28578026)

Alpha-pyrrolidinononanophenone analog results in increased activity of protein:
- CASP3 (PMID 38040126)

Alpha-pyrrolidinononanophenone results in decreased activity of protein:
- GSR (PMID 28578026)

Alpha-pyrrolidinononanophenone analog affects the expression of protein:
- HMOX1 (PMID 38040126)

Interactions in context:
- 2,2'-(hydroxynitrosohydrazono)bis-ethanamine inhibits the reaction [alpha-pyrrolidinononanophenone analog results in increased expression of BACH1 protein] (PMID 38040126)
- Acetylcysteine inhibits the reaction [alpha-pyrrolidinononanophenone analog results in increased expression of BACH1 protein] (PMID 38040126)
- [alpha-pyrrolidinononanophenone analog co-treated with Tretinoin] results in increased expression of BACH1 protein (PMID 38040126)
- Acetylcysteine inhibits the reaction [alpha-pyrrolidinononanophenone results in increased expression of BECN1 protein] (PMID 28578026)
- Acetylcysteine inhibits the reaction [[alpha-pyrrolidinononanophenone analog co-treated with Tretinoin] results in increased activity of CASP3 protein] (PMID 38040126)
- Acetylcysteine inhibits the reaction [alpha-pyrrolidinononanophenone analog results in increased activity of CASP3 protein] (PMID 38040126)
- Acetylcysteine inhibits the reaction [alpha-pyrrolidinononanophenone results in increased activity of CASP3 protein] (PMID 28578026)
- [alpha-pyrrolidinononanophenone analog co-treated with Tretinoin] results in increased activity of CASP3 protein (PMID 38040126)
- alpha-pyrrolidinononanophenone analog promotes the reaction [Tretinoin results in increased expression of GCLC mRNA] (PMID 38040126)
- alpha-pyrrolidinononanophenone analog inhibits the reaction [Tretinoin results in increased expression of GPX4 protein] (PMID 38040126)
- [alpha-pyrrolidinononanophenone analog co-treated with Tretinoin] results in increased expression of H2AX protein (PMID 38040126)
- 2,2'-(hydroxynitrosohydrazono)bis-ethanamine affects the reaction [alpha-pyrrolidinononanophenone analog affects the expression of HMOX1 protein] (PMID 38040126)
- Acetylcysteine affects the reaction [alpha-pyrrolidinononanophenone analog affects the expression of HMOX1 protein] (PMID 38040126)
- alpha-pyrrolidinononanophenone analog inhibits the reaction [Tretinoin results in increased expression of HMOX1 mRNA] (PMID 38040126)
- alpha-pyrrolidinononanophenone analog inhibits the reaction [Tretinoin results in increased expression of HMOX1 protein] (PMID 38040126)
- alpha-pyrrolidinononanophenone analog promotes the reaction [Tretinoin results in increased expression of NQO1 mRNA] (PMID 38040126)
- Acetylcysteine inhibits the reaction [alpha-pyrrolidinononanophenone results in decreased expression of SQSTM1 protein] (PMID 28578026)

Effects on cell and tissue processes:
- Acetylcysteine inhibits the reaction [alpha-pyrrolidinononanophenone results in increased apoptotic DNA fragmentation], in Neurons, Cell Line, Tumor (PMID 28578026)
- alpha-pyrrolidinononanophenone results in increased apoptotic DNA fragmentation, in Neurons, Cell Line, Tumor (PMID 28578026)
- Acetylcysteine inhibits the reaction [alpha-pyrrolidinononanophenone results in increased apoptotic process], in Neurons, Cell Line, Tumor (PMID 28578026)
- alpha-pyrrolidinononanophenone results in increased apoptotic process, in Aorta, Myocytes, Smooth Muscle, Cell Line (PMID 28578026)
- alpha-pyrrolidinononanophenone results in increased apoptotic process, in Neurons, Cell Line, Tumor (PMID 28578026)
- alpha-pyrrolidinononanophenone results in increased apoptotic process, in Aorta, Endothelial Cells, Cell Line (PMID 28578026)
- catalase-polyethylene glycol inhibits the reaction [alpha-pyrrolidinononanophenone results in increased apoptotic process], in Neurons, Cell Line, Tumor (PMID 28578026)
- alpha-pyrrolidinononanophenone results in increased cell death, in Neurons, Cell Line, Tumor (PMID 28578026)
- [benzyloxycarbonylleucyl-leucyl-leucine aldehyde co-treated with Chloroquine] promotes the reaction [alpha-pyrrolidinononanophenone results in increased cell death], in Neurons, Cell Line, Tumor (PMID 28578026)
- benzyloxycarbonylleucyl-leucyl-leucine aldehyde promotes the reaction [alpha-pyrrolidinononanophenone results in increased cell death], in Neurons, Cell Line, Tumor (PMID 28578026)
- Buthionine Sulfoximine promotes the reaction [alpha-pyrrolidinononanophenone results in increased cell death], in Neurons, Cell Line, Tumor (PMID 28578026)
- Chloroquine promotes the reaction [alpha-pyrrolidinononanophenone results in increased cell death], in Neurons, Cell Line, Tumor (PMID 28578026)
- diethyl maleate promotes the reaction [alpha-pyrrolidinononanophenone results in increased cell death], in Neurons, Cell Line, Tumor (PMID 28578026)
- Dimethylformamide promotes the reaction [alpha-pyrrolidinononanophenone results in increased cell death], in Neurons, Cell Line, Tumor (PMID 28578026)
- S-ethyl glutathione inhibits the reaction [alpha-pyrrolidinononanophenone results in increased cell death], in Neurons, Cell Line, Tumor (PMID 28578026)
- Acetylcysteine inhibits the reaction [[alpha-pyrrolidinononanophenone analog co-treated with Tretinoin] results in decreased cellular metabolic process], in Neurons, Cell Line, Tumor (PMID 38040126)
- Acetylcysteine inhibits the reaction [alpha-pyrrolidinononanophenone analog results in decreased cellular metabolic process], in Neurons, Cell Line, Tumor (PMID 38040126)
- [alpha-pyrrolidinononanophenone analog co-treated with Tretinoin] results in decreased cellular metabolic process, in Neurons, Cell Line, Tumor (PMID 38040126)
- alpha-pyrrolidinononanophenone analog results in decreased cellular metabolic process, in Neurons, Cell Line, Tumor (PMID 38040126)
- sulforaphane inhibits the reaction [alpha-pyrrolidinononanophenone analog results in decreased cellular metabolic process], in Neurons, Cell Line, Tumor (PMID 38040126)
- sulforaphane promotes the reaction [[alpha-pyrrolidinononanophenone analog co-treated with Tretinoin] results in decreased cellular metabolic process], in Neurons, Cell Line, Tumor (PMID 38040126)
- alpha-pyrrolidinononanophenone results in decreased glutathione biosynthetic process, in Neurons, Cell Line, Tumor (PMID 28578026)
- alpha-pyrrolidinononanophenone analog affects glutathione metabolic process, in Neurons, Cell Line, Tumor (PMID 38040126)
- [alpha-pyrrolidinononanophenone analog affects glutathione metabolic process] which results in decreased abundance of Glutathione, in Neurons, Cell Line, Tumor (PMID 38040126)
- alpha-pyrrolidinononanophenone analog promotes the reaction [[Tretinoin affects glutathione metabolic process] which results in decreased abundance of Glutathione], in Neurons, Cell Line, Tumor (PMID 38040126)
- alpha-pyrrolidinononanophenone analog promotes the reaction [[Tretinoin results in increased protein modification process] which results in increased abundance of 4-hydroxy-2-nonenal], in Neurons, Cell Line, Tumor (PMID 38040126)
- alpha-pyrrolidinononanophenone analog results in increased protein modification process, in Neurons, Cell Line, Tumor (PMID 38040126)
- [alpha-pyrrolidinononanophenone analog results in increased protein modification process] which results in increased abundance of 4-hydroxy-2-nonenal, in Neurons, Cell Line, Tumor (PMID 38040126)
- alpha-pyrrolidinononanophenone results in increased reactive oxygen species biosynthetic process, in Neurons, Cell Line, Tumor (PMID 28578026)
- 2,2'-(hydroxynitrosohydrazono)bis-ethanamine inhibits the reaction [[alpha-pyrrolidinononanophenone analog affects reactive oxygen species metabolic process] which results in increased abundance of Hydrogen Peroxide], in Neurons, Cell Line, Tumor (PMID 38040126)
- Acetylcysteine inhibits the reaction [[alpha-pyrrolidinononanophenone analog affects reactive oxygen species metabolic process] which results in increased abundance of Hydrogen Peroxide], in Neurons, Cell Line, Tumor (PMID 38040126)
- alpha-pyrrolidinononanophenone affects reactive oxygen species metabolic process, in Neurons, Cell Line, Tumor (PMID 38040126)
- [alpha-pyrrolidinononanophenone affects reactive oxygen species metabolic process] which results in decreased abundance of Nitric Oxide, in Neurons, Cell Line, Tumor (PMID 38040126)
- [alpha-pyrrolidinononanophenone affects reactive oxygen species metabolic process] which results in increased abundance of Hydrogen Peroxide, in Neurons, Cell Line, Tumor (PMID 38040126)
- alpha-pyrrolidinononanophenone analog affects reactive oxygen species metabolic process, in Neurons, Cell Line, Tumor (PMID 38040126)
- [alpha-pyrrolidinononanophenone analog affects reactive oxygen species metabolic process] which results in decreased abundance of Nitric Oxide, in Neurons, Cell Line, Tumor (PMID 38040126)
- [alpha-pyrrolidinononanophenone analog affects reactive oxygen species metabolic process] which results in increased abundance of Hydrogen Peroxide, in Neurons, Cell Line, Tumor (PMID 38040126)
- [alpha-pyrrolidinononanophenone analog affects reactive oxygen species metabolic process] which results in increased abundance of Reactive Oxygen Species, in Neurons, Cell Line, Tumor (PMID 38040126)
- alpha-pyrrolidinononanophenone analog inhibits the reaction [[Tretinoin affects reactive oxygen species metabolic process] which results in decreased abundance of Reactive Oxygen Species], in Neurons, Cell Line, Tumor (PMID 38040126)
- alpha-pyrrolidinononanophenone affects regulation of mitochondrial membrane potential, in Neurons, Cell Line, Tumor (PMID 28578026)
- alpha-pyrrolidinononanophenone results in increased release of cytochrome c from mitochondria, in Neurons, Cell Line, Tumor (PMID 28578026)
